C1b-C1y:*-O2x:C2b+O2a-C2b+O2x; O1a-O2x:*-C1y:C1y-C1y
KEGG reaction class RC03240 (atom-type changes at the reaction centre, the different atoms and the matched atoms)

## Substrate-product pairs
Terpendole J / Terpendole C
Lolitrem E / Lolitrem B

## Reactions
Lolitrem E + NADPH + Oxygen + H+ <=> Lolitrem B + NADP+ + 2 H2O (R10368)
Terpendole J + NADPH + Oxygen + H+ <=> Terpendole C + NADP+ + 2 H2O (R10381)

## Pathways
Indole diterpene alkaloid biosynthesis (rn00403)
Biosynthesis of secondary metabolites (rn01110)

## Orthologs
cytochrome P450 monooxygenase [EC:1.14.21.-] (K18397)
